# FREM1 mutation
KEGG variant 158326v1, Homo sapiens
Type: Loss of function
Gene: FREM1  FRAS1-related extracellular matrix protein 1 isoform 1 precursor

Variations
- mutations; OmimVar: 608944

Networks
- Integrin signaling (nt06548)

Diseases
- Bifid nose with or without anorectal and renal anomalies (H00685)
- Manitoba oculotrichoanal syndrome (H00686)
- Trigonocephaly (H01207)

References
- Alazami AM et al. FREM1 mutations cause bifid nose, renal agenesis, and anorectal malformations syndrome. Am J Hum Genet 85:414-8 (2009) doi:10.1016/j.ajhg.2009.08.010
- Brischoux-Boucher E et al. Bifid nose as the sole manifestation of BNAR syndrome, a FREM1-related condition. Clin Genet 98:515-516 (2020) doi:10.1111/cge.13821
- Slavotinek AM et al. Manitoba-oculo-tricho-anal (MOTA) syndrome is caused by mutations in FREM1. J Med Genet 48:375-82 (2011) doi:10.1136/jmg.2011.089631
- Vissers LE et al. Heterozygous mutations of FREM1 are associated with an increased risk of isolated metopic craniosynostosis in humans and mice. PLoS Genet 7:e1002278 (2011) doi:10.1371/journal.pgen.1002278
